hipBA
Escherichia coli K-12 MG1655, RegulonDB 14.5

Location: 1590854-1592442, reverse strand
Promoter sequences: the transcription start is the capital letter

Genes in order:
1. hipB (b1508): antitoxin/DNA-binding transcriptional repressor HipB
2. hipA (b1507): serine/threonine-protein kinase toxin HipA

Transcription units:
- hipB, hipA, from promoter hipBp (sigma70), start -40 from hipB, sequence gtagagcggataagatgtgtttccagattgacttatcctcactaaaggataaaacttataAtatccccttaagcggataaa; activated by IHF; repressed by HipB, HipAB. Weak evidence, PMID 1715862, 8021189.
